Rdh16, retinol dehydrogenase 16 (all-trans) (Rattus norvegicus)

Lipid-related gene in the LIPID MAPS Proteome Database (LMP013176). Gene ID 299511. UniProt P50170.

Synonyms: Rdh2; RoDHII;
Alternate names: retinol dehydrogenase 2; RODH II; 29 kDa protein; retinol dehydrogenase type 2; retinol dehydrogenase type II (RODH II);
Map Location: 7q22
EC Number: 1.1.1.105
Summary: a short-chain dehydrogenase/reductase that catalyzes the conversion of retinol to retinal, the first step in retinoic acid synthesis [RGD, Feb 2006]
Catalytic Activity: All-trans-retinol-[cellular-retinol-binding- protein] + NAD(+) = all-trans-retinal-[cellular-retinol-binding- protein] + NADH.
Function: Acts on retinol bound on cellular retinol-binding protein (CRBP). Has higher activity with NADP rather than NAD.
Pathway: Cofactor metabolism; retinol metabolism.
Similarity: Belongs to the short-chain dehydrogenases/reductases (SDR) family
Subcellular Location: Microsome. Endoplasmic reticulum .
Tissue Specificity: Liver > kidney > brain > lung > testis.
GO function: retinol dehydrogenase activity (IDA)
GO process: retinoic acid metabolic process (IDA); retinol metabolic process (IDA)
GO component: endoplasmic reticulum (IEA)
Domains: Glucose/ribitol dehydrogenase; NAD(P)-binding domain; Short-chain dehydrogenase/reductase SDR; Short-chain dehydrogenase/reductase, conserved site